Organism: Homo sapiens
EC: 2.4.2.-
Location: Nucleus (Probable)
General function: Involved in NAD+ ADP-ribosyltransferase activity
Domains: PARP (PF00644), zf-CCCH (PF00642)

## Reactions
NAD+(ADP-D-ribosyl)(n)-acceptor = Niacinamide + (ADP-D-ribosyl)(n + 1)-acceptor (experimental data)

## Associated metabolites
NAD; Niacinamide

## Gene Ontology
Cellular component: nucleus
Function: transferase activity, transferring pentosyl groups; nad+ adp-ribosyltransferase activity; ion binding; transferase activity, transferring glycosyl groups; cation binding; metal ion binding; nucleic acid binding; binding; transferase activity; zinc ion binding; transition metal ion binding; catalytic activity
Molecular function: zinc ion binding; NAD+ ADP-ribosyltransferase activity; nucleic acid binding; metal ion binding

## References
PMID 14702039, PMID 15489334, PMID 18669648, PMID 11230166, PMID 12853948

Protein: Poly [ADP-ribose] polymerase 12 (gene PARP12, UniProt Q9H0J9, HMDBP08869, locus 7q34); also called PARP-12, Zinc finger CCCH domain-containing protein 1, ADP-ribosyltransferase diphtheria toxin-like 12, ARTD12